L-proline biosynthesis in Ralstonia pickettii (strain 12J)

Class: Amino-acid biosynthesis

Sub-pathway: L-glutamate 5-semialdehyde from L-glutamate
Step 1 of 2: Glutamate 5-kinase, gene proB (Rpic_3064), UniProt B2UCV2, EC 2.7.2.11
  L-glutamate + ATP = L-glutamyl 5-phosphate + ADP [RHEA:14877]
  Location: Cytoplasm
  Evidence for the pathway: by sequence model
Step 2 of 2: Gamma-glutamyl phosphate reductase, gene proA (Rpic_2980), UniProt B2UC98, EC 1.2.1.41
  L-glutamate 5-semialdehyde + phosphate + NADP(+) = L-glutamyl 5-phosphate + NADPH + H(+) [RHEA:19541]
  Location: Cytoplasm
  Function: Catalyzes the NADPH-dependent reduction of L-glutamate 5-phosphate into L-glutamate 5-semialdehyde and phosphate. The product spontaneously undergoes cyclization to form 1-pyrroline-5-carboxylate.
  Evidence for the pathway: by sequence model
